TREX1
Organism: Homo sapiens
Identifier: Q9NSU2
Protein name: Three-prime repair exonuclease 1

Regulation collected from pathway and interaction resources:
- ATR (Serine/threonine-protein kinase ATR) acts on TREX1 [Cui2007, HPRD, PhosphoPoint, PhosphoSite, Wang; PMID 11721054, 15451423]
- ATM (Serine-protein kinase ATM) acts on TREX1 [HPRD, PhosphoPoint, Wang; PMID 15758953]
- PRKDC (DNA-dependent protein kinase catalytic subunit) acts on TREX1 [HPRD, PhosphoPoint; PMID 15758953]
- Signalling regulators without a cited paper, each activates TREX1: HUS1, RAD1, RAD17, RAD9A [Wang]
- FOSB+JUN complex induces transcription of TREX1 [ExTRI, NTNU.Curated; PMID 20511593]
- FOSB+JUNB complex induces transcription of TREX1 [ExTRI, NTNU.Curated; PMID 20511593]
- FOSB+JUND complex induces transcription of TREX1 [ExTRI, NTNU.Curated; PMID 20511593]
- FOSL1+JUN complex induces transcription of TREX1 [ExTRI, NTNU.Curated; PMID 20511593]
- FOSL1+JUNB complex induces transcription of TREX1 [ExTRI, NTNU.Curated; PMID 20511593]
- FOSL1+JUND complex induces transcription of TREX1 [ExTRI, NTNU.Curated; PMID 20511593]
- FOSL2+JUN complex induces transcription of TREX1 [ExTRI, NTNU.Curated; PMID 20511593]
- FOSL2+JUNB complex induces transcription of TREX1 [ExTRI, NTNU.Curated; PMID 20511593]
- FOSL2+JUND complex induces transcription of TREX1 [ExTRI, NTNU.Curated; PMID 20511593]
- FOS+JUN complex induces transcription of TREX1 [ExTRI, NTNU.Curated; PMID 20511593]
- FOS+JUNB complex induces transcription of TREX1 [ExTRI, NTNU.Curated; PMID 20511593]
- FOS+JUND complex induces transcription of TREX1 [ExTRI, NTNU.Curated; PMID 20511593]
- JUN complex induces transcription of TREX1 [ExTRI, NTNU.Curated; PMID 20511593]
- JUN (Transcription factor Jun) induces transcription of TREX1 [NTNU.Curated; PMID 20511593]
- JUNB complex induces transcription of TREX1 [ExTRI, NTNU.Curated; PMID 20511593]
- JUNB+JUND complex induces transcription of TREX1 [ExTRI, NTNU.Curated; PMID 20511593]
- JUND complex induces transcription of TREX1 [ExTRI, NTNU.Curated; PMID 20511593]
- JUN+JUNB complex induces transcription of TREX1 [ExTRI, NTNU.Curated; PMID 20511593]
- JUN+JUND complex induces transcription of TREX1 [ExTRI, NTNU.Curated; PMID 20511593]
- Phosphorylation at Ser68 by ATR [KEA; PMID 15451423]
- Phosphorylation at Ser72 by ATR [KEA; PMID 15451423]
- Binding partners, no direction known: IFT20 [HPRD, SPIKE; PMID 16189514]; KRTAP10-7 [HINT, IntAct; PMID 25910212, 25416956]; MCM7 [HPRD, SPIKE; PMID 15210935, 16189514]; MSH2 [HPRD, SPIKE; PMID 14657349, 16189514]; RIBC2 [HPRD, SPIKE; PMID 16189514]

Intercellular roles and location: intracellular, transmembrane, transmembrane predicted